# thiamine oxidase
EC 1.1.3.23
Class: Oxidoreductases > Acting on the CH-OH group of donors > With oxygen as acceptor
Systematic name: thiamine:oxygen 5-oxidoreductase
Also called: thiamin dehydrogenase; thiamine dehydrogenase; thiamin:oxygen 5-oxidoreductase

## Reaction
  thiamine + 2 O2 + H2O = thiamine acetic acid + 2 H2O2

## Reactions in KEGG
  Thiamine + Oxygen <=> Hydrogen peroxide + Thiamine aldehyde (R00033)
  Thiamine aldehyde + Oxygen + H2O <=> Hydrogen peroxide + Thiamine acetic acid (R00072)
  Thiamine + 2 Oxygen + H2O <=> Thiamine acetic acid + 2 Hydrogen peroxide (R02132)

## Substrates
  thiamine; O2; H2O

## Products
  thiamine acetic acid; H2O2

## Pathways
  Thiamine metabolism (map00730)
  Metabolic pathways (map01100)

## Comment
  A flavoprotein (FAD). The product differs from thiamine in replacement of -CH2.CH2.OH by -CH2.COOH; the two-step oxidation proceeds without the release of the intermediate aldehyde from the enzyme.

## History
  EC 1.1.3.23 created 1984

## References
  Edmondson DE et al. Structural elucidation and properties of 8alpha-(N1-histidyl)riboflavin: the flavin component of thiamine dehydrogenase and beta-cyclopiazonate oxidocyclase. Biochemistry 15:2937-45 (1976) PMID:8076
  Gomez-Moreno C and Edmondson DE. Evidence for an aldehyde intermediate in the catalytic mechanism of thiamine oxidase. Arch Biochem Biophys 239:46-52 (1985) PMID:2988447
  Neal RA. Bacterial metabolism of thiamine. 3. Metabolism of thiamine to 3-(2'-methyl-4'-amino-5'-pyrimidylmethyl)-4-methyl-thiazole-5-acetic acid (thiamine acetic acid) by a flavoprotein isolated from a soil microorganism. J Biol Chem 245:2599-604 (1970) PMID:4987737
